Pathway: Nitrogen metabolism
Organism: Nocardia farcinica (strain IFM 10152)

Class: Nitrogen metabolism

Member: Peroxynitrite isomerase, gene NFA_41140, UniProt Q5YS78, EC 5.99.-.-
  peroxynitrite => nitrate [RHEA:63116]
  Cofactors: heme b
  Function: Heme-binding protein able to scavenge peroxynitrite and to protect free L-tyrosine against peroxynitrite-mediated nitration, by acting as a peroxynitrite isomerase that converts peroxynitrite to nitrate. Therefore, this protein likely plays a role in peroxynitrite sensing and in the detoxification of reactive nitrogen and oxygen species (RNS and ROS, respectively). Is able to bind nitric oxide (NO) in vitro, but may act as a sensor of peroxynitrite levels in vivo.
  Evidence for the pathway: by sequence model
